MNXR96494: Cytochrome c peroxidase, mitochondrial

Reaction: 2 Ferrocytochrome (MNXM5750) + H2O2 (MNXM732620) = 2 Ferricytochrome c (MNXM731967) + 2 H2O (WATER)
Not balanced or not checked.
Compounds:
- Ferrocytochrome (MNXM5750; hmdb:HMDB0012947), C33H32FeN4O4, charge 2, SMILES C=CC1=C2C=C3C(C)=C(C)C4=[N+]3[Fe]35N6C(=C4)C(C)=C(CCC(=O)O)C6=CC4=[N+]3C(=CC(=C1C)N25)C(C)=C4CCC(=O)O
- H2O2 (MNXM732620; chebi:16240), H2O2, charge 0, SMILES [H]OO[H]
- Ferricytochrome c (MNXM731967; biggM:ficytc)
- H2O (WATER; mnx:WATER), H2O, charge 0, SMILES [H]O[H]

The same reaction in each source database:
- BiGG CCP2_m (Cytochrome c peroxidase, mitochondrial): 2 Ferricytochrome c C42H52FeN8O6S2 + 2 H2O H2O = 2 Ferrocytochrome c C42H53FeN8O6S2 + Hydrogen peroxide + 2 H+
- BiGG CCP2m (Cytochrome c peroxidase mitochondrial): 2 Ferricytochrome c C42H52FeN8O6S2 + 2 H2O H2O = 2 Ferrocytochrome c C42H53FeN8O6S2 + Hydrogen peroxide
